# hsa-miR-610

Organism: Homo sapiens
Source: DIANA-TarBase

Experimentally supported targets (8):
BAZ1B EPG5 LRRC1 PARM1 RCSD1 RNF213 SETX SNX10
